Gene list: CYANATE_DEGRADATION
Species: Arabidopsis thaliana
Database: PlantGSEA
Description: cyanate degradation
Collection: other

Genes (11):
ACA1, ACA8, BCA3, BCA4, BCA5, BCA6, CA1, CA2, GAMMA CA1, GAMMA CA2, GAMMA CA3
